RHEA:56192: acetylgalactosaminyl-O-glycosyl-glycoprotein beta-1,6-N-acetylglucosaminyltransferase

Enzyme classification: EC 2.4.1.148, acetylgalactosaminyl-O-glycosyl-glycoprotein beta-1,6-N-acetylglucosaminyltransferase
Equation: a 3-O-[N-acetyl-beta-D-glucosaminyl-(1->3)-N-acetyl-alpha-D-galactosaminyl]-L-threonyl-[protein] + UDP-N-acetyl-alpha-D-glucosamine = 3-O-[N-acetyl-beta-D-glucosaminyl-(1->3)-[N-acetyl-beta-D-glucosaminyl-(1->6)]-N-acetyl-alpha-D-galactosaminyl]-L-threonyl-[protein] + UDP + H(+)
Left side:
- a 3-O-[N-acetyl-beta-D-glucosaminyl-(1->3)-N-acetyl-alpha-D-galactosaminyl]-L-threonyl-[protein]: GENERIC:11692; reactive part N-acetyl-beta-D-glucosaminyl-(1->3)-N-acetyl-alpha-D-galactosaminyl-L-threonine residue (CHEBI:87080)
- UDP-N-acetyl-alpha-D-glucosamine [UDP-N-acetyl-α-D-glucosamine(2−)]: CHEBI:57705; formula C17H25N3O17P2, charge -2; SMILES CC(=O)N[C@H]1[C@@H](OP(=O)([O-])OP(=O)([O-])OC[C@H]2O[C@@H](n3ccc(=O)[nH]c3=O)[C@H](O)[C@@H]2O)O[C@H](CO)[C@@H](O)[C@@H]1O
Right side:
- 3-O-[N-acetyl-beta-D-glucosaminyl-(1->3)-[N-acetyl-beta-D-glucosaminyl-(1->6)]-N-acetyl-alpha-D-galactosaminyl]-L-threonyl-[protein]: GENERIC:14413; reactive part O(3)-[N-acetyl-beta-D-glucosaminyl-(1->3)-[N-acetyl-beta-D-glucosaminyl-(1->6)]-N-acetyl-alpha-D-galactosaminyl]-L-threonine residue (CHEBI:139580)
- UDP [UDP(3−)]: CHEBI:58223; formula C9H11N2O12P2, charge -3; SMILES O=c1ccn([C@@H]2O[C@H](COP(=O)([O-])OP(=O)([O-])[O-])[C@@H](O)[C@H]2O)c(=O)[nH]1
- H(+) [hydron]: CHEBI:15378; formula H, charge 1; SMILES [H+]
Reaction SMILES (left to right): *N[C@H](C(*)=O)[C@@H](C)O[C@H]1O[C@H](CO)[C@H](O)[C@H](O[C@@H]2O[C@H](CO)[C@@H](O)[C@H](O)[C@H]2NC(C)=O)[C@H]1NC(C)=O.CC(=O)N[C@H]1[C@@H](OP(=O)([O-])OP(=O)([O-])OC[C@H]2O[C@@H](N3C=CC(=O)NC3=O)[C@H](O)[C@@H]2O)O[C@H](CO)[C@@H](O)[C@@H]1O>>*N[C@H](C(*)=O)[C@@H](C)O[C@H]1O[C@H](CO[C@]2([H])O[C@H](CO)[C@@H](O)[C@H](O)[C@H]2NC(C)=O)[C@H](O)[C@H](O[C@@H]2O[C@H](CO)[C@@H](O)[C@H](O)[C@H]2NC(C)=O)[C@H]1NC(C)=O.O=C1C=CN([C@@H]2O[C@H](COP(=O)([O-])OP(=O)([O-])[O-])[C@@H](O)[C@H]2O)C(=O)N1.[H+]
Status: approved, chemically balanced.
Gene Ontology function: GO:0047225 acetylgalactosaminyl-O-glycosyl-glycoprotein beta-1,6-N-acetylglucosaminyltransferase activity
Cross-references: MetaCyc 2.4.1.148-RXN; KEGG R05915

Enzymes curated in Swiss-Prot (13 proteins, 13 organisms):
- Bovine herpesvirus 4 (strain V. test) (BoHV-4) (Movar virus): Bo17, Beta-1,3-galactosyl-O-glycosyl-glycoprotein beta-1,6-N-acetylglucosaminyltransferase (Q9IZK2; experimental; PMID:10811884)
- Homo sapiens (Human): GCNT3, Beta-1,3-galactosyl-O-glycosyl-glycoprotein beta-1,6-N-acetylglucosaminyltransferase 3 (O95395; experimental; PMID:9915862)
- Bos grunniens (Wild yak) (Bos mutus grunniens): GCNT3, Beta-1,3-galactosyl-O-glycosyl-glycoprotein beta-1,6-N-acetylglucosaminyltransferase 3 (Q866Z5; by similarity)
- Bos taurus (Bovine): GCNT3, Beta-1,3-galactosyl-O-glycosyl-glycoprotein beta-1,6-N-acetylglucosaminyltransferase 3 (Q7YQE1; by similarity)
- Bovine herpesvirus 4 (BoHV-4) (Movar virus): Bo17, Beta-1,3-galactosyl-O-glycosyl-glycoprotein beta-1,6-N-acetylglucosaminyltransferase (Q80RC7; by similarity)
- Bovine herpesvirus 4 (strain DN-599) (BoHV-4) (Movar virus): Bo17, Beta-1,3-galactosyl-O-glycosyl-glycoprotein beta-1,6-N-acetylglucosaminyltransferase (Q99CW3; by similarity)
- Bovine herpesvirus 4 (strain LVR140) (BoHV-4) (Movar virus): Bo17, Beta-1,3-galactosyl-O-glycosyl-glycoprotein beta-1,6-N-acetylglucosaminyltransferase (Q805R1; by similarity)
- Bubalus bubalis (Domestic water buffalo): GCNT3, Beta-1,3-galactosyl-O-glycosyl-glycoprotein beta-1,6-N-acetylglucosaminyltransferase 3 (Q1M0V6; by similarity)
- Mus musculus (Mouse): Gcnt3, Beta-1,3-galactosyl-O-glycosyl-glycoprotein beta-1,6-N-acetylglucosaminyltransferase 3 (Q5JCT0; by similarity)
- Ovis aries (Sheep): GCNT3, Beta-1,3-galactosyl-O-glycosyl-glycoprotein beta-1,6-N-acetylglucosaminyltransferase 3 (Q866Z6; by similarity)
- Rattus norvegicus (Rat): Gcnt3, Beta-1,3-galactosyl-O-glycosyl-glycoprotein beta-1,6-N-acetylglucosaminyltransferase 3 (Q8CH87; by similarity)
- Syncerus caffer (African buffalo): GCNT3, Beta-1,3-galactosyl-O-glycosyl-glycoprotein beta-1,6-N-acetylglucosaminyltransferase 3 (Q866Z4; by similarity)
- Xenopus laevis (African clawed frog): gcnt3, Beta-1,3-galactosyl-O-glycosyl-glycoprotein beta-1,6-N-acetylglucosaminyltransferase 3 (Q5U258; by similarity)

Literature: PMID:3160388, PMID:6226356
